EC 3.2.1.48: sucrose alpha-glucosidase

Other names: sucrase; sucrase-isomaltase; sucrose alpha-glucohydrolase
Class: Hydrolases (EC 3.-.-.-) > Glycosylases (EC 3.2.-.-) > Glycosidases, i.e. enzymes hydrolyzing O- and S-glycosyl compounds (EC 3.2.1.-)
Reaction catalysed:
- sucrose + H2O = beta-D-fructose + alpha-D-glucose
- D-maltose + H2O = alpha-D-glucose + D-glucose
Rhea reactions: sucrose + H2O = beta-D-fructose + alpha-D-glucose (RHEA:33795); D-maltose + H2O = alpha-D-glucose + D-glucose (RHEA:68796)
Comments:
- The enzyme, found in animals, consists of two glycosyl hydrolase 31 domains side by side.
- The N-terminal domain degrades isomaltose (cf. EC 3.2.1.10), while the C-terminal side degrades sucrose.
- The enzyme recognizes and hydrolyzes the alpha-D-glucoside side of the sucrose molecule (a different enzyme, EC 3.2.1.26, recognizes and hydrolyzes the fructofuranoside group on the opposite side of sucrose).
Pathways recorded on its proteins:
- Carbohydrate degradation (6)

Swiss-Prot proteins (6 in 6 organisms):
- Homo sapiens (Human): SI (P14410)
- Mus musculus (Mouse): Sis (B5THE3)
- Oryctolagus cuniculus (Rabbit): SI (P07768)
- Rattus norvegicus (Rat): Si (P23739)
- Suncus murinus (Asian house shrew) (Musk shrew): SI (O62653)
- Sus scrofa (Pig): SI (P56729)
